Pathway: ADP-L-glycero-beta-D-manno-heptose biosynthesis
Organism: Shigella dysenteriae serotype 1 (strain Sd197)

Class: Nucleotide-sugar biosynthesis

Sub-pathway: ADP-L-glycero-beta-D-manno-heptose from D-glycero-beta-D-manno-heptose 7-phosphate
Step 1 of 4: Bifunctional protein HldE, gene hldE (SDY_3235), UniProt Q32BR2, EC 2.7.1.167, 2.7.7.70
  D-glycero-beta-D-manno-heptose 7-phosphate + ATP = D-glycero-beta-D-manno-heptose 1,7-bisphosphate + ADP + H(+) [RHEA:27473]
  D-glycero-beta-D-manno-heptose 1-phosphate + ATP + H(+) = ADP-D-glycero-beta-D-manno-heptose + diphosphate [RHEA:27465]
  Evidence for the pathway: by sequence model
Step 3 of 4: Bifunctional protein HldE, gene hldE (SDY_3235), UniProt Q32BR2, EC 2.7.1.167, 2.7.7.70
  D-glycero-beta-D-manno-heptose 7-phosphate + ATP = D-glycero-beta-D-manno-heptose 1,7-bisphosphate + ADP + H(+) [RHEA:27473]
  D-glycero-beta-D-manno-heptose 1-phosphate + ATP + H(+) = ADP-D-glycero-beta-D-manno-heptose + diphosphate [RHEA:27465]
  Function: Catalyzes the phosphorylation of D-glycero-D-manno-heptose 7-phosphate at the C-1 position to selectively form D-glycero-beta-D-manno-heptose-1,7-bisphosphate.
  Function: Catalyzes the ADP transfer from ATP to D-glycero-beta-D-manno-heptose 1-phosphate, yielding ADP-D-glycero-beta-D-manno-heptose.
  Evidence for the pathway: by sequence model
Step 4 of 4: ADP-L-glycero-D-manno-heptose-6-epimerase, gene hldD (SDY_4051), UniProt Q329N6, EC 5.1.3.20
  ADP-D-glycero-beta-D-manno-heptose = ADP-L-glycero-beta-D-manno-heptose [RHEA:17577]
  Cofactors: NADP(+)
  Function: Catalyzes the interconversion between ADP-D-glycero-beta-D-manno-heptose and ADP-L-glycero-beta-D-manno-heptose via an epimerization at carbon 6 of the heptose.
  Evidence for the pathway: by sequence model
